Organism: Saccharomyces cerevisiae S288C
General function: regulation of mating type switching
Specific function: Transcription factor required for the efficient replication of minichromosomes and the transcriptional regulation of early cell cycle genes. Activates transcription of ECB-dependent genes during the G1/M phase. Genes that contain a ECB (early cell box) element in their transcription regulatory region are transcribed only during G1/M phases. Interacts with the alpha-2 repressor or with the alpha-1 activator thereby regulating the expression of mating-type-specific genes. With ARG80, ARG81 and ARG82, coordinates the expression of arginine anabolic and catabolic genes in response to arginine.

Pathways
Stress-activated signalling pathways: high osmolarity test 1 (PW002773); Stress-activated signalling pathways: pheromone stress test 1 (PW012843)

Gene Ontology
Function: RNA polymerase II repressing transcription factor binding; RNA polymerase II transcription factor activity, sequence-specific transcription regulatory region DNA binding; transcriptional activator activity, RNA polymerase II core promoter proximal region sequence-specific binding; transcriptional repressor activity, RNA polymerase II core promoter proximal region sequence-specific binding; arginine metabolic process; DNA replication initiation; negative regulation of arginine catabolic process by negative regulation of transcription from RNA polymerase II promoter; negative regulation of mating-type specific transcription from RNA polymerase II promoter; negative regulation of transcription from RNA polymerase II promoter; cytosol; positive regulation of arginine biosynthetic process by positive regulation of transcription from RNA polymerase II promoter; nucleus; positive regulation of mating-type specific transcription from RNA polymerase II promoter; positive regulation of transcription from RNA polymerase II promoter; positive regulation of transcription involved in G2/M transition of mitotic cell cycle; nuclear chromatin; regulation of mating type switching; DNA replication origin binding; RNA polymerase II activating transcription factor binding; RNA polymerase II core promoter proximal region sequence-specific DNA binding; RNA polymerase II core promoter proximal region sequence-specific DNA binding, bending

Protein: Pheromone receptor transcription factor (MCM1, YMR043W, UniProt P11746); also called GRM/PRTF protein